Zalcitabine
Drosophila melanogaster, Comparative Toxicogenomics Database, MeSH D016047

Zalcitabine binds to protein:
- dnk (PMID 18384378)
